trans-Cinnamate <=> trans-3-Hydroxycinnamate
KEGG reaction R06781

## Equation
trans-Cinnamate <=> trans-3-Hydroxycinnamate

## Compounds
* trans-Cinnamate (C00423, C9H8O2)
* trans-3-Hydroxycinnamate (C12621, C9H8O3)

## Substrate-product pairs
* trans-Cinnamate / trans-3-Hydroxycinnamate (RC00490)

## Pathways
* Phenylalanine metabolism (map00360)
* Metabolic pathways (map01100)
* Microbial metabolism in diverse environments (map01120)
* Degradation of aromatic compounds (map01220)

## Modules
* Trans-cinnamate degradation, trans-cinnamate => acetyl-CoA (M00545)

## Comment
* unclear reaction
